Pathway: lipopolysaccharide biosynthesis
Organism: Haemophilus influenzae (strain 86-028NP)

Class: Bacterial outer membrane biogenesis

Member: 2-dehydro-3-deoxyphosphooctonate aldolase, gene kdsA (NTHI1576), UniProt Q4QKR7, EC 2.5.1.55
  D-arabinose 5-phosphate + phosphoenolpyruvate + H2O = 3-deoxy-alpha-D-manno-2-octulosonate-8-phosphate + phosphate [RHEA:14053]
  Location: Cytoplasm
  Evidence for the pathway: by sequence model
Member: 3-deoxy-manno-octulosonate cytidylyltransferase, gene kdsB (NTHI0068), UniProt Q4QPI6, EC 2.7.7.38
  3-deoxy-alpha-D-manno-oct-2-ulosonate + CTP = CMP-3-deoxy-beta-D-manno-octulosonate + diphosphate [RHEA:23448]
  Location: Cytoplasm
  Function: Activates KDO (a required 8-carbon sugar) for incorporation into bacterial lipopolysaccharide in Gram-negative bacteria.
  Evidence for the pathway: by sequence model
